MNXR147791: Deoxyribonucleotide 3'-phosphohydrolase

Reaction: a 2'-deoxyribonucleoside 3'-phosphate (MNXM34215) + H2O (WATER) = 2-Deoxy-D-ribosyl-base (MNXM734514) + phosphate (MNXM9)
Not balanced or not checked.
Compounds:
- a 2'-deoxyribonucleoside 3'-phosphate (MNXM34215; chebi:131705), C5H8O6P*, charge -2, SMILES [*][C@H]1C[C@H](OP(=O)([O-])[O-])[C@@H](CO)O1
- H2O (WATER; mnx:WATER), H2O, charge 0, SMILES [H]O[H]
- 2-Deoxy-D-ribosyl-base (MNXM734514; seedM:cpd02055)
- phosphate (MNXM9; chebi:43474), HO4P, charge -2, SMILES [H]OP(=O)([O-])[O-]

The same reaction in each source database:
- ModelSEED rxn14283 (Deoxyribonucleotide 3'-phosphohydrolase): H2O + Deoxynucleoside 3'-phosphate = Phosphate + 2-Deoxy-D-ribosyl-base
